EC 6.4.1.2: acetyl-CoA carboxylase (BRENDA) (part 2 of 18)
Reaction: ATP + acetyl-CoA + HCO3- = ADP + phosphate + malonyl-CoA

Protein (continued):
- Acaca (P11497); Rattus norvegicus [Ronnebaum 2008]
- ACACA (Q13085); Homo sapiens [Travers 2003, Brownsey 2006, Chajes 2006, Brunet 2008, Bourbeau 2013, Monteuuis 2017, Glatzel 2018]
- ACACA (Q2HXS0); Capra hircus [Federica 2008]
- Acaca (Q5SWU9); Mus musculus [Monteuuis 2017]
- Acaca (Q5SWU9), Acacb (Q6JIZ0) (Acaca (Q5SWU9): isozyme ACC1; gene ACACA, encoding isozyme ACC1 or ACC-alpha; Acacb (Q6JIZ0): isozyme ACC2; gene ACACB, encoding isozyme ACC2 or ACC-beta); Mus musculus [Barber 2005]
- ACACB (O00763); Homo sapiens [Kim 2007, Raymer 2009, Hwang 2014]
- ACACB (O00763) (2 isoforms ACC1 and ACC2); Homo sapiens [Abu-Elheiga 1997]
- ACACB (O00763) (female and male individuals); Homo sapiens [Vlasova 2005]
- ACACB (O00763), ACACA (Q13085); Homo sapiens [Tong 2006, Cheng 2007, Kamata 2012a, Kamata 2012b]
- ACACB (O00763), ACACA (Q13085) (ACACB (O00763): isozyme ACC2; gene ACACA, encoding isozyme ACC1 or ACC-alpha, and gene ACACB, encoding isozyme ACC2 or ACC-beta; ACACA (Q13085): isozyme ACC1; gene ACACA, encoding isozyme ACC1 or ACC-alpha, and gene ACACB, encoding isozyme ACC2 or ACC-beta); Homo sapiens [Barber 2005]
- Acacb (O70151), Acaca (P11497) (Acacb (O70151): isozyme ACC2; gene ACACB, encoding isozyme ACC2 or ACC-beta; Acaca (P11497): isozyme ACC1; gene ACACA, encoding isozyme ACC1 or ACC-alpha); Rattus norvegicus [Barber 2005]
- ACC (Q12721); Ustilago maydis [Weatherly 2004]
- acc (Q3HWZ7), acc (Q3HWZ8), acc (Q3HWZ9), acc (Q3HX00), acc (Q3HX01), acc (Q3HX02), acc (Q3HX04), acc (Q3HX05), acc (Q3HX07), acc (Q3HX09), acc (Q3HX10) (acc (Q3HWZ7): fragment; acc (Q3HWZ8): fragment; acc (Q3HWZ9): fragment; acc (Q3HX00): fragment; acc (Q3HX01): fragment; acc (Q3HX02): fragment; acc (Q3HX04): fragment; acc (Q3HX05): fragment; acc (Q3HX07): fragment; acc (Q3HX09): fragment; acc (Q3HX10): fragment); Lolium rigidum [Zhang 2006]
- ACC1 (Q00955); Saccharomyces cerevisiae [Shen 2004, Zhang 2004a, Xiang 2009, Rajamohan 2011, Hunkeler 2016, Wei 2015]
- ACC1 (Q38970); Arabidopsis thaliana [Baud 2004]
- ACC1 (Q9U751) (biotin carboxylase domain); Plasmodium knowlesi [Zuther 1999]
- ACC1 (Q9U752) (biotin carboxylase domain); Plasmodium falciparum [Zuther 1999]
- ACC1 (Q9U755); Toxoplasma gondii, Toxoplasma gondii RH [Zuther 1999]
- ACC2 (Q9U753) (biotin carboxylase domain); Cryptosporidium parvum [Zuther 1999]
- accA (P0ABD5), accD (P0A9Q5) (P0ABD5 i.e. subunit alpha, P0A9Q5 i.e. subunit beta); Escherichia coli [Evans 2017]
- accB (P0ABD8); Escherichia coli [Broussard 2013]
- DFR85_05885 (Q877I4), DFR85_05880 (Q877I3), DFR85_05890 (Q877I5) (Q877I4: biotin carboxyl carrier protein of acetyl-CoA carboxylase, Q877I3: carboxyltransferase subunit of acetyl-CoA carboxylase, Q877I5: biotin carboxylase subunit of acetyl-CoA carboxylase); Acidianus brierleyi [Chuakrut 2003a]
- DFR85_05885 (Q877I4), DFR85_05890 (Q877I5), DFR85_05880 (Q877I3); Acidianus brierleyi [Chuakrut 2003b]
- Q6SZP8 (genotype US-1); Phytophthora infestans [Weatherly 2004]
- Q8J2Z4, Q8J2Z5; Metallosphaera sedula, Metallosphaera sedula TH2 / ATCC 51363 / DSM 5348 [Hugler 2003]
- Q94FR5 (herbicide sensitive strain); Zea mays sensitive [Zagnitko 2001]
- Q94FR5, Q94FR6, Q94FR7 (Q94FR5: herbicide sensitive strain; Q94FR5: slightly different sequences found in different plants; herbicide resistant strain DK592; Q94FR6: slightly different sequences found in different plants; herbicide resistant strain DK592; Q94FR7: slightly different sequences found in different plants; herbicide resistant strain DK592); Zea mays [Zagnitko 2001]
- Q94FR8, Q94FR9, Q94FS0, Q94FS1 (herbicide resistant strain AUS93; Q94FR8: herbicide sensitive wild type; Q94FR9: slighly different sequences found in different plants; herbicide resistant strain AUS92; Q94FS0: slighly different sequences found in different plants; herbicide resistant strain AUS92; Q94FS1: slighly different sequences found in different plants; herbicide resistant strain AUS92); Lolium rigidum [Zagnitko 2001]

Reaction and mechanism:
- ATP + acetyl-CoA + hydrogencarbonate = ADP + phosphate + malonyl-CoA (catalytic regions analysis); Drosophila melanogaster, Saccharomyces cerevisiae, Caenorhabditis elegans, Caenorhabditis briggsae [Barber 2005]
- ATP + acetyl-CoA + hydrogencarbonate = ADP + phosphate + malonyl-CoA (molecular surface of the active site of the carboxyltransferase domain); Saccharomyces cerevisiae [Zhang 2004b]
- ATP + acetyl-CoA + hydrogencarbonate = ADP + phosphate + malonyl-CoA (non-ordered ter ter mechanism); Zea mays [Herbert 1994]
- ATP + acetyl-CoA + hydrogencarbonate = ADP + phosphate + malonyl-CoA (ordered bi bi uni uni ping-pong mechanism); Rattus norvegicus [Tanabe 1981]
- ATP + acetyl-CoA + hydrogencarbonate = ADP + phosphate + malonyl-CoA (ordered mechanism); Zea mays [Herbert 1996]
- ATP + acetyl-CoA + hydrogencarbonate = ADP + phosphate + malonyl-CoA (substrate specificity, catalytic mechanism, and structural features); Streptomyces coelicolor [Diacovich 2004]
- ATP + acetyl-CoA + hydrogencarbonate = ADP + phosphate + malonyl-CoA (the enzyme is bifunctional exhibiting both acetyl-CoA carboxylase and propionyl-CoA carboxylase, EC 6.4.1.3, activities); Rhizobium etli [Dunn 2004]
- ATP + acetyl-CoA + hydrogencarbonate = ADP + phosphate + malonyl-CoA (the enzyme proceeds through a hybrid (two-site) random Ter Ter mechanism, one that likely involves a two-step reaction at the biotin carboxylase domain); Homo sapiens [Kaushik 2009]
- ATP + acetyl-CoA + hydrogencarbonate = ADP + phosphate + malonyl-CoA (two-step reaction mechanism, structure-activity relationship); Mus musculus, Escherichia coli, Homo sapiens, Rattus norvegicus, Saccharomyces cerevisiae, Hordeum vulgare, Arabidopsis thaliana, Schizosaccharomyces pombe, Streptomyces coelicolor, Oryza sativa, Toxoplasma gondii [Tong 2005]

Natural substrates and products:
- ACCase 1 is essential for correct plant development; Arabidopsis thaliana [Baud 2004]
- acetyl-CoA carboxylase is a multifunctional biotin-dependent enzyme that catalyzes the first committed and regulated step in fatty acid biosynthesis in bacteria via a two-step reaction. Biotin carboxylase, EC 6.3.4.14, catalyzes the first half-reaction, which is an ATP-dependent carboxylation of biotin to form carboxybiotin. The second half-reaction is catalyzed by carboxyltransferase, EC 6.4.1.2, which transfers the carboxyl group from carboxybiotin to acetyl-CoA to generate malonyl-CoA; Escherichia coli [Benson 2008]
- isozymes ACC1 and ACC2 play roles in lipid metabolism in adipose tissue, overview; Mus musculus [Oh 2005]
- perinatal copper deficiency in rat pups inhibits the enzyme, overview; Rattus norvegicus [Gybina 2008]
- regulation of ACC is necessary for maintaining the energy balance; Homo sapiens [Cao 2008]
- the enzyme interacts with the BRCA1 protein, that is involved in multiple cellular functions, BRCA1 reduces acetyl-CoA-carboxylase alpha, ACCA, activity through its phospho-dependent binding to ACCA, the phosphorylation of the Ser1263 of ACCA is required for this interaction, the interaction between BRCA1 and ACCA is regulated during cell cycle progression, increased interaction occurs when the cells progress to G2/M, overview; Homo sapiens [Ray 2009]
- the enzyme is bifunctional exhibiting both acetyl-CoA carboxylase and propionyl-CoA carboxylase, EC 6.4.1.3, activities; Rhizobium etli, Rhizobium etli 12-53 [Dunn 2004]
- the enzyme is critical in gluconeogenesis and lipid synthesis, nondiabetic and type 2 diabetic individuals show similar enzyme activity; Homo sapiens [Baez-Saldana 2004]
- ATP + acetyl-CoA + HCO3- + H+ => ADP + phosphate + malonyl-CoA (product: malonyl-CoA is a key metabolite in the fatty acid synthetic and oxidation pathways); Homo sapiens [Kaushik 2009]
- ATP + acetyl-CoA + HCO3- -> ?; Triticum aestivum, Hordeum vulgare, Zea mays, Petroselinum crispum [Hellyer 1986]
- ATP + acetyl-CoA + HCO3- -> ? (catalyzes the first committed step in the synthesis of fatty acids); Gallus gallus [Thampy 1991]
- ATP + acetyl-CoA + HCO3- -> ? (first committed step in biosynthesis of fatty acids, providing the essential substrate for fatty acid synthetase); Brassica napus [Hellyer 1986]
- ATP + acetyl-CoA + HCO3- -> ? (key enzyme of 3-hydroxypropionate cycle); Acidianus brierleyi [Ishii 1997]
- ATP + acetyl-CoA + HCO3- -> ? (key enzyme of de nove fatty acid biosynthesis); Hordeum vulgare [Motel 1993]
- ATP + acetyl-CoA + HCO3- -> ? (key role in lipid metabolism); Zea mays [Herbert 1994]
- ATP + acetyl-CoA + HCO3- -> ? (synthesis of malonyl-CoA is required for long-chain fatty acid and flavonoid biosynthesis); Triticum aestivum, Hordeum vulgare, Petroselinum crispum [Nielsen 1981]
- ATP + acetyl-CoA + HCO3- -> ? (synthesis of malonyl-CoA which is required for plastid localized fatty acid biosynthesis and for a variety of pathways in the cytoplasm including flavonoid biosynthesis); Medicago sativa [Shorrosh 1994]
- ATP + acetyl-CoA + HCO3- -> ? (synthesis of malonyl-CoA, which is used as the substrate in the biosynthesis of a variety of polyketide derivatives, including fatty acids, flavonoids, and stilbenoids. In addition malonyl-CoA is used as the substrate for the malonation of a variety of plant phytochemicals); Arabidopsis thaliana [Choi 1997]
- ATP + acetyl-CoA + HCO3- -> ADP + malonyl-CoA + phosphate; Pyricularia grisea, Phytophthora infestans, Pyricularia grisea Guy11, Streptomyces coelicolor, Rhizobium etli, Rhizobium etli 12-53, Escherichia coli, Saccharomyces cerevisiae, Ciona intestinalis, Danio rerio, Takifugu rubripes, Arabidopsis thaliana, Schizosaccharomyces pombe, Toxoplasma gondii, Setaria viridis, Eleusine indica, Homo sapiens [Weatherly 2004, Diacovich 2004, Dunn 2004, Barber 2005, Tong 2005, Shukla 2004, Klaus 2004, Zhang 2004b]
- ATP + acetyl-CoA + HCO3- -> ADP + malonyl-CoA + phosphate (biological function, overview); Hordeum vulgare, Oryza sativa [Tong 2005]
- ATP + acetyl-CoA + HCO3- -> ADP + malonyl-CoA + phosphate (enzymes Hfa1p and Acc1p are involved in mitochondrial and cytoplasmic fatty acid synthesis, respectively, Hfa1p is responsible for production of malonyl-CoA for intraorganellar fatty acid and lipoic acid synthesis); Saccharomyces cerevisiae, Saccharomyces cerevisiae X2180-1A [Hoja 2004]
- ATP + acetyl-CoA + HCO3- -> ADP + malonyl-CoA + phosphate (first committed step in fatty acid biosynthesis, hormonal, nutrient, and tissue-specific regulation of ACC genes, regulation of isozyme activity, overview); Ovis aries, Homo sapiens, Rattus norvegicus, Mus musculus [Barber 2005]
- ATP + acetyl-CoA + HCO3- -> ADP + malonyl-CoA + phosphate (first committed step of fatty acid synthesis); Escherichia coli [Sasaki 2004]
- ATP + acetyl-CoA + HCO3- -> ADP + malonyl-CoA + phosphate (first committed step of fatty acid synthesis, physiological role, regulation by RNA editing, post-transcriptional, and by stromal pH, photosynthetic redox cascade, and Mg2+ concentration, overview); Triticum aestivum, Oryza sativa [Sasaki 2004]
- ATP + acetyl-CoA + HCO3- -> ADP + malonyl-CoA + phosphate (first committed step of fatty acid synthesis, physiological roles of the isozymes, regulation by RNA editing, post-transcriptional, and by pH, redox, and Mg2+ concentration, overview); Pisum sativum [Sasaki 2004]
- ATP + acetyl-CoA + HCO3- -> ADP + malonyl-CoA + phosphate (first committed step of fatty acid synthesis, physiological roles of the isozymes, regulation by RNA editing, post-transcriptional, and by stromal pH, photosynthetic redox cascade, and Mg2+ concentration, overview); Nicotiana tabacum, Arabidopsis thaliana, Brassica napus [Sasaki 2004]
- ATP + acetyl-CoA + HCO3- -> ADP + malonyl-CoA + phosphate (first step in fatty acid biosynthesis); Rattus norvegicus [Freiberg 2004]
- ATP + acetyl-CoA + HCO3- -> ADP + malonyl-CoA + phosphate (first step in fatty acid biosynthesis via fatty acid synthase type II, overview); Staphylococcus aureus, Bacillus subtilis, Escherichia coli, Escherichia coli MG1655 [Freiberg 2004]
- ATP + acetyl-CoA + HCO3- -> ADP + malonyl-CoA + phosphate (first step in fatty acid biosynthesis, the enzyme expression is negatively autoregulated by subunit AccB); Escherichia coli [James 2004]
- ATP + acetyl-CoA + HCO3- -> ADP + malonyl-CoA + phosphate (hormonal, nutrient, and tissue-specific regulation of ACC genes, overview); Gallus gallus [Barber 2005]
- ATP + acetyl-CoA + HCO3- -> ADP + malonyl-CoA + phosphate (isozyme Acc1 catalyzes the committed and rate-determining step in the biosynthesis of long-chain fatty acids, while isozyme Acc2 produces a potent inhibitor of fatty acid oxidation, biological functions); Mus musculus, Rattus norvegicus [Tong 2005]
- ATP + acetyl-CoA + HCO3- -> ADP + malonyl-CoA + phosphate (regulation of isozyme expression and activity); Caenorhabditis elegans, Caenorhabditis elegans W09B6 [Barber 2005]
- ATP + acetyl-CoA + HCO3- -> ADP + malonyl-CoA + phosphate (regulation of isozyme expression and activity, overview); Drosophila melanogaster, Caenorhabditis briggsae [Barber 2005]
- ATP + acetyl-CoA + HCO3- -> ADP + malonyl-CoA + phosphate (the enzyme activity is involved in biosynthesis of fatty acids as well as polyketids, which are precursors of pharmaceutically important antibiotics, anticancer agents and other drugs); Streptomyces coelicolor [Tong 2005]
- ATP + acetyl-CoA + HCO3- -> ADP + malonyl-CoA + phosphate (the enzyme activity is limiting for lipid synthesis in tubers, biosynthetic pathway and regulatory aspects, overview); Solanum tuberosum [Klaus 2004]
- ATP + acetyl-CoA + HCO3- -> ADP + malonyl-CoA + phosphate (the enzyme catalyzes the first step in fatty acid bioynthesis); Ustilago maydis [Weatherly 2004]
- ATP + acetyl-CoA + HCO3- -> ADP + malonyl-CoA + phosphate (the enzyme influences the fatty acid oxidation, body weight, and body fat levels, isozyme Acc1 catalyzes the committed and rate-determining step in the biosynthesis of long-chain fatty acids, while isozyme Acc2 produces a potent inhibitor of fatty acid oxidation, biological functions, regulation of enzyme activity); Homo sapiens [Tong 2005]
- ATP + acetyl-CoA + HCO3- -> ADP + malonyl-CoA + phosphate (the enzyme is essential for viability); Saccharomyces cerevisiae [Tong 2005]
- ATP + acetyl-CoA + HCO3- -> ADP + phosphate + malonyl-CoA; Toxoplasma gondii, Cryptosporidium parvum, Plasmodium falciparum, Plasmodium knowlesi, Toxoplasma gondii RH, Rattus norvegicus, Capra hircus, Homo sapiens, Acidianus brierleyi [Zuther 1999, Ronnebaum 2008, Federica 2008, Swierczynski 2008, Chuakrut 2003b]
- ATP + acetyl-CoA + HCO3- -> ADP + phosphate + malonyl-CoA (ACC catalyzes the first committed step in the synthesis of long-chain fatty acids); Escherichia coli [Benson 2008]
- ATP + acetyl-CoA + HCO3- -> ADP + phosphate + malonyl-CoA (ACC plays an important role in energy balance by controlling malonyl-CoA synthesis); Mus musculus [Shinde 2008]
- ATP + acetyl-CoA + HCO3- -> ADP + phosphate + malonyl-CoA (first enzyme in fatty acid biosynthesis, regulated by AMP-activated protein kinase, overview); Rattus norvegicus [Gybina 2008]
- ATP + acetyl-CoA + HCO3- -> ADP + phosphate + malonyl-CoA (intracellular citrate controls ACC activity and malonyl-CoA levels, and diminishes food intake, physiological regulation system involving citrate, overview); Rattus norvegicus [Cesquini 2008]
- ATP + acetyl-CoA + HCO3- -> ADP + phosphate + malonyl-CoA (key enzyme of fatty acid biosynthesis); Pisum sativum, Zea mays, Alopecurus myosuroides, Festuca rubra, Homo sapiens, Dicentrarchus labrax, Myxococcus xanthus, Escherichia coli, Rattus norvegicus, Gallus gallus, Mus musculus, Glycine max, Hordeum vulgare, Lolium rigidum, Zea mays sensitive, Saccharomyces cerevisiae [Kozaki 1999, Price 2003, Travers 2003, Dias 2003, Kimura 2000, Davis 2001, Boone 2000, Zhang 2001, Levert 2002, Thampy 2000, Reverdatto 1999, Focke 2003, Zagnitko 2001, Tomas 2002, Zhang 2003]
- ATP + acetyl-CoA + HCO3- -> ADP + phosphate + malonyl-CoA (key enzyme of fatty acid biosynthesis, involved in regulation of fatty acid uptake into mitochondria); Rattus norvegicus, Rattus norvegicus Sprague-Dawley [Park 2002]
- ATP + acetyl-CoA + HCO3- -> ADP + phosphate + malonyl-CoA (key enzyme of fatty acid biosynthesis, key regulator of muscle fatty acid oxidation); Rattus norvegicus [Atkinson 2002]
- ATP + acetyl-CoA + HCO3- -> ADP + phosphate + malonyl-CoA (no fatty acid synthesis, involved in 3-hydroxypropionate cycle for autotrophic CO2 fixation); Chloroflexus aurantiacus, Sulfuracidifex metallicus, Metallosphaera sedula, Metallosphaera sedula TH2 / ATCC 51363 / DSM 5348, Chloroflexus aurantiacus OK-70-fl / DSM 636, Acidianus infernus, Acidianus infernus So4a / DSM 3191, Sulfuracidifex metallicus Kra23 / DSM 6482 [Hugler 2003, Menendez 1999]
- ATP + acetyl-CoA + HCO3- <=> ADP + phosphate + malonyl-CoA (key enzyme of fatty acid biosynthesis); Glycine max [Plank 2001]
- ATP + acetyl-CoA + HCO3- => ADP + phosphate + malonyl-CoA; Homo sapiens, Mus musculus, Rattus norvegicus, Mus musculus C57/BL6J [Chonan 2009, Chen 2009]
- ATP + acetyl-CoA + HCO3- => ADP + phosphate + malonyl-CoA (product: malonyl-CoA is a key metabolite in the fatty acid synthetic and oxidation pathways); Homo sapiens [Kaushik 2009]
- ATP + butyryl-CoA + HCO3- + H+ -> ADP + glutaryl-CoA + phosphate; Rhizobium etli, Rhizobium etli 12-53 [Dunn 2004]
- ATP + propionyl-CoA + HCO3- + H+ -> ADP + succinyl-CoA + phosphate (participation in an anaplerotic pathway causes preference for propionyl-CoA as substrate); Rhizobium etli [Dunn 2004]
- ATP + propionyl-CoA + HCO3- -> ADP + phosphate + methylmalonyl-CoA; Acidianus brierleyi [Chuakrut 2003b]

References:
[Ishii 1997] Ishii, M.; Miyake, T.; Satoh, T.; Sugiyama, H.; Oshima, Y.; Kodama, T.; Igarashi, Y. Autotrophic carbon dioxide fixation in Acidianus brierleyi (1997), Arch. Microbiol., 166, 368-371.
[Hellyer 1986] Hellyer, A.; Bambridge, H.E.; Slabas, A.R. Plant acetyl-CoA carboxylase (1986), Biochem. Soc. Trans., 14, 565-568.
[Nielsen 1981] Nielsen, N.C. Acetyl-CoA carboxylase from chloroplasts and cytosol of higher plants. EC 6.4.1.2 Acetyl-CoA:carbon-dioxide ligase (ADP-forming) (1981), Methods Enzymol., 71, 44-55.
[Tanabe 1981] Tanabe, T.; Nakanishi, S.; Hashimoto, T.; Ogiwara, H.; Nikawa, J.I.; Numa, S. Acetyl-CoA carboxylase from rat liver. EC 6.4.1.2 Acetyl-CoA:carbon-dioxide ligase (ADP-forming) (1981), Methods Enzymol., 71, 5-16.
[Choi 1997] Choi, J.K.; Ke, J.; McKean, A.L.; Weaver, L.M.; Wen, T.N.; Sun, J.; Diez, T.; Yu, F.; Guan, X.; Wurtele, E.S.; Nikolau, B.J. Molecular biology of biotin-containing enzymes required in lipid metabolism (1997), Physiol. Biochem. Mol. Biol. Plant Lipids (Proc. Int. Symp. Plant Lipids), 12, 363-367.
[Shorrosh 1994] Shorrosh, B.S.; Dixon, R.A.; Ohlrogge, J.B. Molecular cloning, characterization, and elicitation of acetyl-CoA carboxylase from alfalfa (1994), Proc. Natl. Acad. Sci. USA, 91, 4323-4327.
[Thampy 1991] Thampy, K.G.; Koshy, A.G. Purification, characterization, and ontogeny of acetyl-CoA carboxylase isozyme of chick embryo brain (1991), J. Lipid Res., 32, 1667-1673.
[Herbert 1996] Herbert, D.; Price, L.J.; Alban, C.; Dehaye, L.; Job, D.; Cole, D.J.; Pallett, K.E.; Harwood, J.L. Kinetic studies on two isoforms of acetyl-CoA carboxylase from maize leaves (1996), Biochem. J., 318, 997-1006.
[Motel 1993] Motel, A.; Gunther, S.; Clauss, M.; Kobek, K.; Focke, M.; Lichtenthaler, H.K. Studies on the inhibition of biotin-containing carboxylases by acetyl-CoA carboxylase inhibitors (1993), Z. Naturforsch. C, 48, 294-300.
[Abu-Elheiga 1997] Abu-Elheiga, L.; Almarza-Ortega, D.B.; Baldini, A.; Wakil, S.J. Human acetyl-CoA carboxylase 2. Molecular cloning, characterization, chromosomal mapping, and evidence for two isoforms (1997), J. Biol. Chem., 272, 10669-10677.
[Herbert 1994] Herbert, D.; Alban, C.; Cole, D.J.; Pallett, K.E.; Harwood, J.L. Characteristics of two forms of acetyl-CoA carboxylase from maize leaves (1994), Biochem. Soc. Trans., 22, 261S.
[Park 2002] Park, H.; Kaushik, V.K.; Constant, S.; Prentki, M.; Przybytkowski, E.; Ruderman, N.B.; Saha, A.K. Coordinate regulation of malonyl-CoA decarboxylase, sn-glycerol-3-phosphate acyltransferase, and acetyl-CoA carboxylase by AMP-activated protein kinase in rat tissues in response to exercise (2002), J. Biol. Chem., 277, 32571-32577.
[Kozaki 1999] Kozaki, A.; Sasaki, Y. Light-dependent changes in redox status of the plastidic acetyl-CoA carboxylase and its regulatory component (1999), Biochem. J., 339, 541-546.
[Price 2003] Price, L.J.; Herbert, D.; Moss, S.R.; Cole, D.J.; Harwood, J.L. Graminicide insensitivity correlates with herbicide-binding co-operativity on acetyl-CoA carboxylase isoforms (2003), Biochem. J., 375, 415-423.
[Travers 2003] Travers, M.T.; Vallance, A.J.; Clegg, R.A.; Thomson, R.; Price, N.T.; Barber, M.C. Characterisation of an N-terminal variant of acetyl-CoA carboxylase-alpha: expression in human tissues and evolutionary aspects (2003), Biochim. Biophys. Acta, 1634, 97-106.
[Dias 2003] Dias, J.; Arzel, J.; Aguirre, P.; Corraze, G.; Kaushik, S. Growth and hepatic acetyl coenzyme-A carboxylase activity are affected by dietary protein level in European seabass (Dicentrarchus labrax) (2003), Comp. Biochem. Physiol. B, 135, 183-196.
[Atkinson 2002] Atkinson, L.L.; Kelly, S.E.; Russell, J.C.; Bar-Tana, J.; Lopaschuk, G.D. MEDICA 16 inhibits hepatic acetyl-CoA carboxylase and reduces plasma triacylglycerol levels in insulin-resistant JCR: LA-cp rats (2002), Diabetes, 51, 1548-1555.
[Hugler 2003] Hugler, M.; Krieger, R.S.; Jahn, M.; Fuchs, G. Characterization of acetyl-CoA/propionyl-CoA carboxylase in Metallosphaera sedula. Carboxylating enzyme in the 3-hydroxypropionate cycle for autotrophic carbon fixation (2003), Eur. J. Biochem., 270, 736-744.
[Menendez 1999] Menendez, C.; Bauer, Z.; Huber, H.; Gad'on, N.; Stetter, K.O.; Fuchs, G. Presence of acetyl coenzyme A (CoA) carboxylase and propionyl-CoA carboxylase in autotrophic Crenarchaeota and indication for operation of a 3-hydroxypropionate cycle in autotrophic carbon fixation (1999), J. Bacteriol., 181, 1088-1098.
[Kimura 2000] Kimura, Y.; Miyake, R.; Tokumasu, Y.; Sato, M. Molecular cloning and characterization of two genes for the biotin carboxylase and carboxyltransferase subunits of acetyl coenzyme A carboxylase in Myxococcus xanthus (2000), J. Bacteriol., 182, 5462-5469.
[Davis 2001] Davis, M.S.; Cronan, J.E., Jr. Inhibition of Escherichia coli acetyl coenzyme A carboxylase by acyl-acyl carrier protein (2001), J. Bacteriol., 183, 1499-1503.
[Boone 2000] Boone, A.N.; Chan, A.; Kulpa, J.E.; Brownsey, R.W. Bimodal activation of acetyl-CoA carboxylase by glutamate (2000), J. Biol. Chem., 275, 10819-10825.
[Zhang 2001] Zhang, Y.; Yin, L.; Hillgartner, F.B. Thyroid hormone stimulates acetyl-CoA carboxylase-a transcription in hepatocytes by modulating the composition of nuclear receptor complexes bound to a thyroid hormone response element (2001), J. Biol. Chem., 276, 974-983.
[Levert 2002] Levert, K.L.; Waldrop, G.L.; Stephens, J.M. A biotin analog inhibits acetyl-CoA carboxylase activity and adipogenesis (2002), J. Biol. Chem., 277, 16347-16350.
[Thampy 2000] Thampy, G.K.; Haas, M.J.; Mooradian, A.D. Troglitazone stimulates acetyl-CoA carboxylase activity through a post-translational mechanism (2000), Life Sci., 68, 699-708.
[Plank 2001] Plank, D.W.; Gengenbach, B.G.; Gronwald, J.W. Effect of iron on activity of soybean multi-subunit acetyl-coenzyme A carboxylase (2001), Physiol. Plant., 112, 183-194.
[Reverdatto 1999] Reverdatto, S.; Beilinson, V.; Nielsen, N.C. A multisubunit acetyl coenzyme A carboxylase from soybean (1999), Plant Physiol., 119, 961-978.
[Focke 2003] Focke, M.; Gieringer, E.; Schwan, S.; Jaensch, L.; Binder, S.; Braun, H.P. Fatty acid biosynthesis in mitochondria of grasses: Malonyl-coenzyme A is generated by a mitochondrial-localized acetyl-coenzyme A carboxylase (2003), Plant Physiol., 133, 875-884.
[Zuther 1999] Zuther, E.; Johnson, J.J.; Haselkorn, R.; McLeod, R.; Gornicki, P. Growth of Toxoplasma gondii is inhibited by aryloxyphenoxypropionate herbicides targeting acetyl-CoA carboxylase (1999), Proc. Natl. Acad. Sci. USA, 96, 13387-13392.
[Zagnitko 2001] Zagnitko, O.; Jelenska, J.; Tevzadze, G.; Haselkorn, R.; Gornicki, P. An isoleucine/leucine residue in the carboxyltransferase domain of acetyl-CoA carboxylase is critical for interaction with aryloxyphenoxypropionate and cyclohexanedione inhibitors (2001), Proc. Natl. Acad. Sci. USA, 98, 6617-6622.
[Tomas 2002] Tomas, E.; Tsao, T.S.; Saha, A.K.; Murrey, H.E.; Zhang Cc, C.; Itani, S.I.; Lodish, H.F.; Ruderman, N.B. Enhanced muscle fat oxidation and glucose transport by ACRP30 globular domain: acetyl-CoA carboxylase inhibition and AMP-activated protein kinase activation (2002), Proc. Natl. Acad. Sci. USA, 99, 16309-16313.
[Zhang 2003] Zhang, H.; Yang, Z.; Shen, Y.; Tong, L. Crystal structure of the carboxyltransferase domain of acetyl-coenzyme A carboxylase (2003), Science, 299, 2064-2067.
[Baez-Saldana 2004] Baez-Saldana, A.; Zendejas-Ruiz, I.; Revilla-Monsalve, C.; Islas-Andrade, S.; Cardenas, A.; Rojas-Ochoa, A.; Vilches, A.; Fernandez-Mejia, C. Effects of biotin on pyruvate carboxylase, acetyl-CoA carboxylase, propionyl-CoA carboxylase, and markers for glucose and lipid homeostasis in type 2 diabetic patients and nondiabetic subjects (2004), Am. J. Clin. Nutr., 79, 238-243.
[Weatherly 2004] Weatherly, S.C.; Volrath, S.L.; Elich, T.D. Expression and characterization of recombinant fungal acetyl-CoA carboxylase and isolation of a soraphen-binding domain (2004), Biochem. J., 380, 105-110.
[Diacovich 2004] Diacovich, L.; Mitchell, D.L.; Pham, H.; Gago, G.; Melgar, M.M.; Khosla, C.; Gramajo, H.; Tsai, S.C. Crystal structure of the beta-subunit of acyl-CoA carboxylase: structure-based engineering of substrate specificity (2004), Biochemistry, 43, 14027-14036.
[Vlasova 2005] Vlasova, T.I.; Stratton, S.L.; Wells, A.M.; Mock, N.I.; Mock, D.M. Biotin deficiency reduces expression of SLC19A3, a potential biotin transporter, in leukocytes from human blood (2005), J. Nutr., 135, 42-47.
[Dunn 2004] Dunn, M.F.; Araiza, G.; Mora, J. Biochemical characterization of a Rhizobium etli monovalent cation-stimulated acyl-coenzyme A carboxylase with a high substrate specificity constant for propionyl-coenzyme A (2004), Microbiology, 150, 399-406.
[Shen 2004] Shen, Y.; Volrath, S.L.; Weatherly, S.C.; Elich, T.D.; Tong, L. A mechanism for the potent inhibition of eukaryotic acetyl-coenzyme A carboxylase by soraphen A, a macrocyclic polyketide natural product (2004), Mol. Cell, 16, 881-891.
[Barber 2005] Barber, M.C.; Price, N.T.; Travers, M.T. Structure and regulation of acetyl-CoA carboxylase genes of metazoa (2005), Biochim. Biophys. Acta, 1733, 1-28.
[Sasaki 2004] Sasaki, Y.; Nagano, Y. Plant acetyl-CoA carboxylase: structure, biosynthesis, regulation, and gene manipulation for plant breeding (2004), Biosci. Biotechnol. Biochem., 68, 1175-1184.
[Tong 2005] Tong, L. Acetyl-coenzyme A carboxylase: crucial metabolic enzyme and attractive target for drug discovery (2005), Cell. Mol. Life Sci., 62, 1784-1803.
[Baud 2004] Baud, S.; Bellec, Y.; Miquel, M.; Bellini, C.; Caboche, M.; Lepiniec, L.; Faure, J.D.; Rochat, C. Gurke and pasticcino3 mutants affected in embryo development are impaired in acetyl-CoA carboxylase (2004), EMBO Rep., 5, 515-520.
[Shukla 2004] Shukla, A.; Nycholat, C.; Subramanian, M.V.; Anderson, R.J.; Devine, M.D. Use of resistant ACCase mutants to screen for novel inhibitors against resistant and susceptible forms of ACCase from grass weeds (2004), J. Agric. Food Chem., 52, 5144-5150.
[Hoja 2004] Hoja, U.; Marthol, S.; Hofmann, J.; Stegner, S.; Schulz, R.; Meier, S.; Greiner, E.; Schweizer, E. HFA1 encoding an organelle-specific acetyl-CoA carboxylase controls mitochondrial fatty acid synthesis in Saccharomyces cerevisiae (2004), J. Biol. Chem., 279, 21779-21786.
[James 2004] James, E.S.; Cronan, J.E. Expression of two Escherichia coli acetyl-CoA carboxylase subunits is autoregulated (2004), J. Biol. Chem., 279, 2520-2527.
[Freiberg 2004] Freiberg, C.; Brunner, N.A.; Schiffer, G.; Lampe, T.; Pohlmann, J.; Brands, M.; Raabe, M.; Habich, D.; Ziegelbauer, K. Identification and characterization of the first class of potent bacterial acetyl-CoA carboxylase inhibitors with antibacterial activity (2004), J. Biol. Chem., 279, 26066-26073.
[Klaus 2004] Klaus, D.; Ohlrogge, J.B.; Neuhaus, H.E.; Dormann, P. Increased fatty acid production in potato by engineering of acetyl-CoA carboxylase (2004), Planta, 219, 389-396.
[Zhang 2004a] Zhang, H.; Tweel, B.; Tong, L. Molecular basis for the inhibition of the carboxyltransferase domain of acetyl-coenzyme-A carboxylase by haloxyfop and diclofop (2004), Proc. Natl. Acad. Sci. USA, 101, 5910-5915.
[Oh 2005] Oh, W.; Abu-Elheiga, L.; Kordari, P.; Gu, Z.; Shaikenov, T.; Chirala, S.S.; Wakil, S.J. Glucose and fat metabolism in adipose tissue of acetyl-CoA carboxylase 2 knockout mice (2005), Proc. Natl. Acad. Sci. USA, 102, 1384-1389.
[Zhang 2004b] Zhang, H.; Tweel, B.; Li, J.; Tong, L. Crystal structure of the carboxyltransferase domain of acetyl-coenzyme A carboxylase in complex with CP-640186 (2004), Structure, 12, 1683-1691.
[Brownsey 2006] Brownsey, R.W.; Boone, A.N.; Elliott, J.E.; Kulpa, J.E.; Lee, W.M. Regulation of acetyl-CoA carboxylase (2006), Biochem. Soc. Trans., 34, 223-227.
[Chajes 2006] Chajes, V.; Cambot, M.; Moreau, K.; Lenoir, G.M.; Joulin, V. Acetyl-CoA carboxylase alpha is essential to breast cancer cell survival (2006), Cancer Res., 66, 5287-5294.
[Tong 2006] Tong, L.; Harwood, H.J. Acetyl-coenzyme A carboxylases: versatile targets for drug discovery (2006), J. Cell. Biochem., 99, 1476-1488.
[Brunet 2008] Brunet, J.; Vazquez-Martin, A.; Colomer, R.; Grana-Suarez, B.; Martin-Castillo, B.; Menendez, J.A. BRCA1 and acetyl-CoA carboxylase: The metabolic syndrome of breast cancer (2008), Mol. Carcinog., 47, 157-163.
[Zhang 2006] Zhang, X.Q.; Powles, S.B. Six amino acid substitutions in the carboxyl-transferase domain of the plastidic acetyl-CoA carboxylase gene are linked with resistance to herbicides in a Lolium rigidum population (2006), New Phytol., 172, 636-645.
[Cheng 2007] Cheng, D.; Chu, C.H.; Chen, L.; Feder, J.N.; Mintier, G.A.; Wu, Y.; Cook, J.W.; Harpel, M.R.; Locke, G.A.; An, Y.; Tamura, J.K. Expression, purification, and characterization of human and rat acetyl coenzyme A carboxylase (ACC) isozymes (2007), Protein Expr. Purif., 51, 11-21.
[Kim 2007] Kim, K.W.; Yamane, H.; Zondlo, J.; Busby, J.; Wang, M. Expression, purification, and characterization of human acetyl-CoA carboxylase 2 (2007), Protein Expr. Purif., 53, 16-23.
[Ray 2009] Ray, H.; Suau, F.; Vincent, A.; Dalla Venezia, N. Cell cycle regulation of the BRCA1/acetyl-CoA-carboxylase complex (2009), Biochem. Biophys. Res. Commun., 378, 615-619.
[Shinde 2008] Shinde, P.; Srivastava, S.K.; Odedara, R.; Tuli, D.; Munshi, S.; Patel, J.; Zambad, S.P.; Sonawane, R.; Gupta, R.C.; Chauthaiwale, V.; Dutt, C. Synthesis of spiro[chroman-2,4-piperidin]-4-one derivatives as acetyl-CoA carboxylase inhibitors (2008), Bioorg. Med. Chem. Lett., 19, 949-953.
[Gybina 2008] Gybina, A.A.; Prohaska, J.R. Copper deficiency results in AMP-activated protein kinase activation and acetyl-CoA carboxylase phosphorylation in rat cerebellum (2008), Brain Res., 1204, 69-76.
[Ronnebaum 2008] Ronnebaum, S.M.; Joseph, J.W.; Ilkayeva, O.; Burgess, S.C.; Lu, D.; Becker, T.C.; Sherry, A.D.; Newgard, C.B. Chronic suppression of acetyl-CoA carboxylase 1 in beta-cells impairs insulin secretion via inhibition of glucose rather than lipid metabolism (2008), J. Biol. Chem., 283, 14248-14256.
[Cao 2008] Cao, C.; Lu, S.; Kivlin, R.; Wallin, B.; Card, E.; Bagdasarian, A.; Tamakloe, T.; Chu, W.M.; Guan, K.L.; Wan, Y. AMP-activated protein kinase contributes to UV- and H2O2-induced apoptosis in human skin keratinocytes (2008), J. Biol. Chem., 283, 28897-28908.
[Federica 2008] Federica, S.; Francesco, N.; Giovanna, D.M.; Carmela, S.M.; Gennaro, C.; Carmela, T.; Bianca, M. Identification of novel single nucleotide polymorphisms in promoter III of the acetyl-CoA carboxylase-{alpha} gene in goats affecting milk production traits (2008), J. Hered., 100, 386-389.
[Cesquini 2008] Cesquini, M.; Stoppa, G.R.; Prada, P.O.; Torsoni, A.S.; Romanatto, T.; Souza, A.; Saad, M.J.; Velloso, L.A.; Torsoni, M.A. Citrate diminishes hypothalamic acetyl-CoA carboxylase phosphorylation and modulates satiety signals and hepatic mechanisms involved in glucose homeostasis in rats (2008), Life Sci., 82, 1262-1271.
[Swierczynski 2008] Swierczynski, J.; Goyke, E.; Korczynska, J.; Jankowski, Z. Acetyl-CoA carboxylase and fatty acid synthase activities in human hypothalamus (2008), Neurosci. Lett., 444, 209-211.
[Benson 2008] Benson, B.K.; Meades, G.J.; Grove, A.; Waldrop, G.L. DNA inhibits catalysis by the carboxyltransferase subunit of acetyl-CoA carboxylase: implications for active site communication (2008), Protein Sci., 17, 34-42.
[Kaushik 2009] Kaushik, V.K.; Kavana, M.; Volz, J.M.; Weldon, S.C.; Hanrahan, S.; Xu, J.; Caplan, S.L.; Hubbard, B.K. Characterization of recombinant human acetyl-CoA carboxylase-2 steady-state kinetics (2009), Biochim. Biophys. Acta, 1794, 961-967.
[Raymer 2009] Raymer, B.; Kavana, M.; Price, A.; Wang, B.; Corcoran, L.; Kulathila, R.; Groarke, J.; Mann, T. Synthesis and characterization of a BODIPY-labeled derivative of Soraphen A that binds to acetyl-CoA carboxylase (2009), Bioorg. Med. Chem. Lett., 19, 2804-2807.
[Chonan 2009] Chonan, T.; Oi, T.; Yamamoto, D.; Yashiro, M.; Wakasugi, D.; Tanaka, H.; Ohoka-Sugita, A.; Io, F.; Koretsune, H.; Hiratate, A. (4-Piperidinyl)-piperazine: a new platform for acetyl-CoA carboxylase inhibitors (2009), Bioorg. Med. Chem. Lett., 19, 6645-6648.
[Chen 2009] Chen, C.H.; Chang, M.Y.; Lin, Y.S.; Lin, D.G.; Chen, S.W.; Chao, P.M. A herbal extract with acetyl-coenzyme A carboxylase inhibitory activity and its potential for treating metabolic syndrome (2009), Metab. Clin. Exp., 58, 1297-1305.
[Xiang 2009] Xiang, S.; Callaghan, M.M.; Watson, K.G.; Tong, L. A different mechanism for the inhibition of the carboxyltransferase domain of acetyl-coenzyme A carboxylase by tepraloxydim (2009), Proc. Natl. Acad. Sci. USA, 106, 20723-20727.
[Chuakrut 2003a] Chuakrut, S.; Arai, H.; Ishii, M.; Igarashi, Y. Characterization of a bifunctional archaeal acyl coenzyme A carboxylase (2003), J. Bacteriol., 185, 938-947.
[Kamata 2012a] Kamata, M.; Yamashita, T.; Kina, A.; Funata, M.; Mizukami, A.; Sasaki, M.; Tani, A.; Funami, M.; Amano, N.; Fukatsu, K. Design, synthesis, and structure-activity relationships of novel spiro-piperidines as acetyl-CoA carboxylase inhibitors (2012), Bioorg. Med. Chem. Lett., 22, 3643-3647.
[Kamata 2012b] Kamata, M.; Yamashita, T.; Kina, A.; Tawada, M.; Endo, S.; Mizukami, A.; Sasaki, M.; Tani, A.; Nakano, Y.; Watanabe, Y.; Furuyama, N.; Funami, M.; Amano, N.; Fukatsu, K. Symmetrical approach of spiro-pyrazolidinediones as acetyl-CoA carboxylase inhibitors (2012), Bioorg. Med. Chem. Lett., 22, 4769-4772.
[Rajamohan 2011] Rajamohan, F.; Marr, E.; Reyes, A.R.; Landro, J.A.; Anderson, M.D.; Corbett, J.W.; Dirico, K.J.; Harwood, J.H.; Tu, M.; Vajdos, F.F. Structure-guided inhibitor design for human acetyl-coenzyme A carboxylase by interspecies active site conversion (2011), J. Biol. Chem., 286, 41510-41519.
[Bourbeau 2013] Bourbeau, M.P.; Siegmund, A.; Allen, J.G.; Shu, H.; Fotsch, C.; Bartberger, M.D.; Kim, K.W.; Komorowski, R.; Graham, M.; Busby, J.; Wang, M.; Meyer, J.; Xu, Y.; Salyers, K.; Fielden, M.; Veniant, M.M.; Gu, W. Piperazine oxadiazole inhibitors of acetyl-CoA carboxylase (2013), J. Med. Chem., 56, 10132-10141.
[Broussard 2013] Broussard, T.C.; Kobe, M.J.; Pakhomova, S.; Neau, D.B.; Price, A.E.; Champion, T.S.; Waldrop, G.L. The three-dimensional structure of the biotin carboxylase-biotin carboxyl carrier protein complex of E. coli acetyl-CoA carboxylase (2013), Structure, 21, 650-657.
[Hwang 2014] Hwang, I.W.; Makishima, Y.; Kato, T.; Park, S.; Terzic, A.; Park, E.Y. Human acetyl-CoA carboxylase 2 expressed in silkworm Bombyx mori exhibits posttranslational biotinylation and phosphorylation (2014), Appl. Microbiol. Biotechnol., 98, 8201-8209 .
[Evans 2017] Evans, A.; Ribble, W.; Schexnaydre, E.; Waldrop, G.L. Acetyl-CoA carboxylase from Escherichia coli exhibits a pronounced hysteresis when inhibited by palmitoyl-acyl carrier protein (2017), Arch. Biochem. Biophys., 636, 100-109 .
[Monteuuis 2017] Monteuuis, G.; Suomi, F.; Keraetaer, J.M.; Masud, A.J.; Kastaniotis, A.J. A conserved mammalian mitochondrial isoform of acetyl-CoA carboxylase ACC1 provides the malonyl-CoA essential for mitochondrial biogenesis in tandem with ACSF3 (2017), Biochem. J., 474, 3783-3797 .
[Chuakrut 2003b] Chuakrut, S.; Arai, H.; Ishii, M.; Igarashi, Y. Characterization of a bifunctional archaeal acyl coenzyme A carboxylase (2003), J. Bacteriol., 185, 938-947 .
[Glatzel 2018] Glatzel, D.K.; Koeberle, A.; Pein, H.; Loeser, K.; Stark, A.; Keksel, N.; Werz, O.; Mueller, R.; Bischoff, I.; Fuerst, R. Acetyl-CoA carboxylase 1 regulates endothelial cell migration by shifting the phospholipid composition (2018), J. Lipid Res., 59, 298-311 .
[Hunkeler 2016] Hunkeler, M.; Stuttfeld, E.; Hagmann, A.; Imseng, S.; Maier, T. The dynamic organization of fungal acetyl-CoA carboxylase (2016), Nat. Commun., 7, 11196 .
[Wei 2015] Wei, J.; Tong, L. Crystal structure of the 500-kDa yeast acetyl-CoA carboxylase holoenzyme dimer (2015), Nature, 526, 723-727 .